2,4-dinitrotoluene
Rattus norvegicus, Comparative Toxicogenomics Database, MeSH C016403

2,4-dinitrotoluene affects the expression of mRNA:
- A2m, Aacs, Aadac, Aagab, Aass, Abat, Abca1, Abca2, Abca6, Abca7, Abca8a, Abcb11, Abcb1b, Abcc3, Abcc8, Abcc9, Abcd2, Abce1, Abcf1, Abcf2, Abcf3, Abcg2, Abcg3, Abhd1, Abhd14b, Abhd2, Abi1, Abi2, Abt1, Abtb2, Acaa2, Acaca, Acadm, Acadsb, Acat2, Acbd3, Acin1, Aco1, Acot1, Acot12, Acp1, Acsl1, Acsl3, Acsl4, Acsl5, Acsm1, Acss2, Actb, Actr1a, Actr3, Actr6, Acvr1c, Acy1, Acyp1, Ada, Adam1a, Adamts7, Adamts9, Adar, Adck1, Adcy6, Adcy9, Add3, Adgrf5, Adgrl2, Adh1c, Adhfe1, Adipor2, Adk, Adora2a, Adpgk, Adprs, Adra1b, Adrm1, Adsl, Aebp2, Aen, Aff4, Afm, Afp, Aggf1, Agl, Ago2, Agps, Agxt2, Ahsa2, Aimp1, Ajuba, Ak4, Akap11, Akap12, Akap8, Akap8l, Akr1a1, Akr7a3, Akt1, Akt1s1, Alcam, Aldh1a1, Aldh1b1, Aldh1l1, Aldh1l2, Aldh2, Aldh3a1, Aldh6a1, Aldh7a1, Aldh9a1, Aldoa, Alg1, Alg12, Alkbh1, Alkbh3, Alkbh4, Alms1, Amigo2, Amy2a3, Anapc1, Anapc2, Anapc4, Anapc7, Angptl2, Angptl3, Ankra2, Ankrd11, Ankrd27, Ankrd42, Ankrd49, Ankrd50, Anp32b, Anp32e, Anxa13, Anxa3, Anxa4, Anxa6, Anxa7, Aox3, Ap1g1, Ap1m1, Ap2a2, Ap2b1, Ap3b1, Ap3m1, Ap4b1, Ap5z1, Apba3, Apbb3, Apex1, Apip, Aplp2, Apob (PMID 21346803)
- Apol3l1, Appbp2, Aqp1, Aqp8, Arf6, Arfrp1, Arhgap1, Arhgap18, Arhgap24, Arhgdia, Arhgef1, Arhgef19, Arhgef3, Arhgef5, Arid1a, Arid1b, Arid2, Arih1, Arl4a, Arl6, Armc1, Armc5, Armc6, Armc8, Arpp19, Arrdc1, Asap1, Asap2, Asb6, Ascc3, Ascl2, Asf1a, Asgr1, Ash2l, Asl, Atad1, Atad3a, Atf1, Atf3, Atf7ip, Atg16l1, Atg4b, Atg7, Atic, Atp11c, Atp1b3, Atp2b2, Atp2c1, Atp5f1d, Atp5if1, Atp6v0c, Atp6v0d1, Atp6v0e2, Atp6v1b2, Atp6v1d, Atp8b2, Atrn, Aurka, Aurkc, Aven, Avpi1, Avpr1a, Axin1, Azin1, B3galt4, B3gnt2, Babam2, Bag3, Bag5, Bag6, Bap1, Bax, Baz1a, Baz1b, Bbox1, Bbs4, Bbx, Bcap29, Bcar3, Bcat2, Bckdha, Bckdhb, Bcl2l1, Bcl2l13, Bcl6, Bcs1l, Bdh2, Bdp1, Bhlhe40, Bhmt, Bicd2, Bid, Birc2, Birc3, Blcap, Blmh, Bloc1s2, Bloc1s4, Bloc1s6, Bmf, Bmp7, Bms1, Bop1, Bpnt1, Brd2, Brd3, Brf2, Brix1, Brwd1, Bspry, Btbd3, Btd, Btf3, Btg2, Btg3, Bub3, Bud31, Bysl, C1qbp, C1r, C1s, C2cd2l, C4a, C4bpa, C5, C8a, C8g, C9, Ca3, Ca5a, Cab39, Cacybp, Cad, Cadm1, Calm1, Calr, Calr3, Camk1g, Camk2n1, Camlg, Cant1, Canx, Capn10, Capn2, Capns1, Caprin1, Ca1, Ca8, Card10, Carhsp1 (PMID 21346803)
- Carm1, Caskin2, Casp12, Casp2, Casp3, Casp4, Casp6, Casp8, Casp8ap2, Casp9, Cat, Catsper2, Cav2, Cblb, Cbll1, Cbr1, Cbs, Cbx7, Cc2d1b, Ccdc51, Ccdc59, Ccdc92, Cchcr1, Ccl27, Ccnc, Ccnd1, Ccng1, Ccnh, Ccnt2, Cct2, Cct3, Cct5, Cct6a, Cct7, Cct8, Cd164, Cd1d1, Cd2ap, Cd2bp2, Cd302, Cd320, Cd36, Cd40, Cd82, Cd99l2, Cdc16, Cdc27, Cdc34, Cdc42, Cdc42bpb, Cdc42ep5, Cdc42se1, Cdc73, Cdh2, Cdipt, Cdk1, Cdk12, Cdk16, Cdk18, Cdk19, Cdk2, Cdk20, Cdk4, Cdk7, Cdk9, Cdkl3, Cdkn1a, Cdkn2a, Cds1, Cdyl2, Cebpd, Cebpz, Cemip2, Cenpb, Cep350, Cep57, Cep68, Cep78, Cep85, Ces2a, Ces1d, Cetn3, Cfap20, Cfb, Cfh, Cfhr1, Cfl1, Cflar, Cgrrf1, Chchd3, Chchd4, Chchd5, Chchd6, Chd1, Chd6, Chd8, Cherp, Foxn3, Chmp1a, Chmp6, Chmp7, Chordc1, Chrd, Chrnb4, Cited2, Ciz1, Ckap4, Cklf, Clasp2, Clcf1, Clcn3, Clcn4, Clcn6, Cldn1, Cldn23, Cldn3, Clic1, Clmn, Cln5, Clpb, Clpx, Cltc, Clybl, Cmas, Cnot10, Cnot9, Cnr2, Cntrob, Cobll1, Coch, Cog3, Cog8, Col18a1, Commd10, Copb2, Cops3, Cops5, Copz1, Copz2, Coq10a, Coq3, Coq8a, Coq8b, Coro2a, Coro7, Cp, Cpa2, Cpb2, Cpeb2, Syne1 (PMID 21346803)
- Cpq, Cps1, Cpsf2, Cpsf3, Cpsf6, Cpt1b, Cpt2, Crb3, Crbn, Creb1, Creb3, Creb3l3, Creld1, Creld2, Crem, Crim1, Crip2, Crlf3, Crnkl1, Cry1, Cryz, Csad, Cse1l, Csf1, Csk, Csnk1a1, Csnk1d, Csnk1e, Cstf3, Ctdnep1, Ctdp1, Ctdspl, Cth, Ctnnal1, Ctnnbl1, Ctsa, Ctsc, Ctsh, Cul3, Cul5, Cutc, Cwc27, Cxcl1, Cxcl10, Cxcl12, Cxcl14, Cxxc1, Cyb561a3, Cyb561d1, Cyb5b, Cyb5r1, Cyb5r3, Cycs, Cyp17a1, Cyp20a1, Cyp26a1, Cyp27a1, Cyp2a1, CYP2C37, Cyp2c79, Cyp2c7, Cyp2d5, Cyp2d3, Cyp2d4, Cyp2d2, Cyp2j3, Cyp2r1, Cyp2t1, Cyp39a1, Cyp3a9, Cyp3a62, Cyp4f4, Cyp51, Cyp7a1, Cyp8b1, Da2-19, Daam1, Dab2ip, Dapk1, Dapk2, Dapp1, Dars1, Dars2, Daxx, Dbi, Dcaf13, Dcaf5, Dcaf7, Dcakd, Dclre1c, Dcn, Dctn1, Dctn4, Dctn5, Dcun1d3, Dcun1d4, Dcxr, Ddah1, Ddc, Ddhd1, Ddit4, Ddx1, Ddx18, Ddx19b, Ddx20, Ddx21, Ddx23, Ddx24, Ddx28, Ddx31, Ddx39a, Ddx39b, Ddx46, Ddx5, Ddx51, Ddx52, Ddx56, Def8, Degs1, Dennd2d, Desi2, Det1, Dgat1, Dgat2, Dgcr8, Dgka, Dhcr24, Dhodh, Dhtkd1, Dhx30, Dhx8, Diablo, Diaph1, Dio1, Dkc1, Dlgap4, Dmap1, Dmgdh, Dmtf1, Dnaja2, Dnaja4, Dnajb1, Dnajb11, Dnajb4, Dnajb6, Dnajc11, Dnajc17, Dnajc2, Dnajc21, Dnajc7 (PMID 21346803)
- Dnal4, Dnd1, Dnm1l, Dnm2, Dnttip2, Dock5, Dock9, Dot1l, Dpf2, Dph5, Dpp4, Dpy19l1, Dpyd, Dpys, Dr1, Dram2, Drap1, Rbm45, Drc3, Drosha, Dsc2, Dsp, Dtnb, Dtwd1, Dtx4, Dus1l, Dus2, Dusp11, Dusp13b, Dusp5, Dvl1, Dync1h1, Dync1li2, Dynll1, Dynll2, Dynlt1, Dyrk1a, E2f6, Ebna1bp2, Ebp, Ech1, Echdc1, Echdc2, Eci1, Eed, Eef1b2, Eef1d, Eef1e1, Eef2k, Efhd2, Efna1, Egf, Egr1, Ehbp1, Ehd1, Ehd4, Ehhadh, Lbp, Eif1a, Eif2ak2, Eif2ak4, Eif2b1, Eif2b2, Eif2b3, Eif2b4, Eif2b5, Eif2s1, Eif2s2, Eif2s3, Eif3a, Eif3b, Eif3d, Eif3g, Eif3j, Eif3l, Eif4a1, Eif4b, Eif4e, Eif4e2, Eif4h, Eif5, Eif5a, Eif6, Eipr1, Elf2, Elk3, Eloa, Elovl5, Elovl6, Elp5, Elp6, Emc6, Emc8, Emg1, Eml2, Eml5, Enc1, Eno1, Enpep, Enpp1, Enpp2, Enpp3, Entpd1, Entpd2, Entpd5, Entr1, Ep300, Epb41l5, Epcam, Ephb6, Ephx1, Eps8l2, Ercc1, Ercc5, Ercc8, Ergic3, Erp29, Ces1c, Esrp2, Esrra, Ess2, Ethe1, Ewsr1, Exoc2, Exoc3, Exoc8, Exosc2, Exosc4, Exosc5, Exosc6, Exosc8, Exosc9, Ext2, Extl1, Eya3, Ezh1, F10, F12, F13b, F5, F8, F9, Faah, Fabp2, Fabp5, Fadd, Fads1, Fads2, Faf1, Fah, Fahd2a (PMID 21346803)
- Fam234a, Fars2, Farsb, Fas, Fasn, Fat1, Fbf1, Fbxl17, Fbxl3, Fbxo21, Fbxo22, Fbxo28, Fbxo30, Fbxo4, Fbxo42, Fbxo6, Fbxw9, Fcgr3a, Fcna, Fdft1, Fdps, Fdx1, Fdxr, Fem1b, Fem1c, Fez2, Fgb, Fgfr1op2, Fgfr2, Fgfr4, Fgg, Fgl2, Fgr, Fip1l1, Fkbp11, Fkbp1a, Fkbp2, Fkbp3, Fkbp5, Fkbpl, Fkrp, Fktn, Flii, Flot2, Flt4, Fmo1, Fmr1, Fn1, Fnbp4, Fndc3b, Fnta, Foxa2, Foxa3, Foxk2, Foxm1, Foxp1, Fpgt, Frk, Frmd4a, Ftsj1, Ftsj3, Fubp1, Fundc1, Fus, Fut8, Fxyd1, Fxyd6, Fyttd1, Fzr1, G3bp1, G4, G6pc1, G6pc3, Gabbr1, Gadd45a, Gale, Galk2, Galm, Galnt2, Gamt, Gapvd1, Gars1, Gart, Drc4, Gata4, Gatad2a, Gatb, Gatd1, Gba2, Gbe1, Gcat, Gcdh, Gch1, Gck, Gckr, Gclc, Gcsh, Gdf15, Gemin6, Gfer, Gfra3, Gga3, Ggcx, Ghr, Gipc1, Git1, Gk, Glb1, Glrx3, Gls2, Glt8d1, Gltp, Gm2a, Gmfb, Gmnn, Gmppb, Gmpr2, Gnb1, Gnb5, Gng4, Gnl1, Gnl2, Gnl3, Gnl3l, Gnpat, Gnpda2, Golga3, Golga7, Golt1b, Gopc, Gosr2, Got1, Gpam, Gpank1, Gpat4, Gpc4, Gpd2, Gpld1, Gpn2, Gpr155, Gphra, Gprasp3, Gps1, Gps2, Gpt2, Gpx1, Gramd1a, Gramd1c, Gripap1, Grk1 (PMID 21346803)
- Grk2, Grk6, Grwd1, Gsk3a, Gspt1, Gss, Gstm1, Gstm2, Gstm3, Gstm5, Gtf2b, Gtf2e2, Gtf2f1, Gtf2f2, Gtf2h1, Gtf2h2, Gtf3a, Gtf3c2, Gtf3c3, Gtf3c5, Gtpbp1, Gtpbp4, Gtpbp8, Gucy1b2, Gulo, Gusb, Habp2, Habp4, Hacd2, Hacl1, Hadh, Hal, Hao1, Hars2, Havcr2, Hccs, Hcfc1, Hdac10, Hdac6, Hdac8, Hdgf, Hdgfl2, Hdhd5, Hdlbp, Heatr1, Hebp1, Hebp2, Herc2, Herc6, Herpud1, Hes6, Hexa, Hgfac, Hgh1, Hgs, Hibadh, Higd1a, Hip1r, Hivep1, Hivep3, Hmbs, Hmgcs1, Hmgn1, Hmgn2, Hmox1, Hnf1a, Hnrnpa3, Hnrnpab, Hnrnpc, Hnrnpf, Homez, Hopx, Hpcal1, Hpd, Hps4, Hpx, Hras, Hrk, Hsd11b2, Hsd17b12, Hsd17b2, Hsd17b4, Hsdl1, Hsf1, Hsp90aa1, Hsp90ab1, Hsp90b1, Hspa1a, Hspa4, Hspa4l, Hspa8, Hspb1, Hspb8, Hspbp1, Hspd1, Hspe1, Hsph1, Htatip2, Htatsf1, Htra1, Htt, Hyou1, Iars1, Icam1, Id2, Idh3a, Idi1, Ier3, Ifi27, Ifi44, Ifngr2, Ifrd1, Ifrd2, Ift80, Igf1, Igfals, Igfbp1, Ighmbp2, Igtp, Ihh, Ik, Ikbkg, Il13ra1, Il17b, Il17ra, Il1a, Il1rap, Il4r, Il6r, Ilf2, Ilf3, Ilk, Imp3, Impa1, Impa2, Impdh1, Impdh2, Inhba, Inhbb, Inpp4b, Inpp5a, Inpp5e, Inppl1, Insig1, Insig2, Ints12, Ip6k2, Ipo13, Ipo4, Ipp (PMID 21346803)
- Drc9, Ireb2, Irf2bp1, Irf6, Irf9, Irgm, Irs1, Irs2, Irs3, Isg20, Isoc1, Itga5, Itga7, Itgb1, Itgb1bp1, Itih1, Itih4, Itpa, Itpka, Itpkc, Itpr1, Ivd, Ivns1abp, Iws1, Jmjd6, Josd1, Josd2, Jph3, Jun, Jund, Kat14, Kat2b, Kat5, Kat7, Katna1, Kbtbd2, Kbtbd4, Kctd10, Kctd13, Kctd5, Kdm2a, Kdm2b, Kdm6b, Kdr, Keap1, Khdrbs1, Khsrp, Kif16b, Kif3a, Kif3b, Kif5b, Kif9, Kifap3, Kiss1, Klc1, Klc2, Klc4, Klf10, Klf15, Klf6, Klhdc2, Klhl12, Klhl2, Klhl22, Klhl23, Klhl25, Klhl7, Kmo, Kmt2a, Kng1, Kpna2, Kpnb1, Kras, Krit1, Krt18, Krt8, Ktn1, Kynu, L3mbtl2, Lama3, Lamc3, Lap3, Large2, Larp1, Las1l, Lasp1, Lcmt2, Lenep, Leng9, Leo1, Lepr, Leprotl1, Lgals5, Lgals8, Lig4, Limd1, Lin7a, Lin7c, Lipc, Lipt1, Lmna, Lmo7, Lpcat3, Lpin1, Lrfn3, Lrp1, Lrp10, Lrp2, Lrp5, Lrrc28, Lrrc41, Lrrc42, Lrrc47, Lrrc59, Lrrc8a, Lrrfip1, Lrrk1, Lsg1, Lsm1, Lsm14a, Lsm3, Lsm4, Lsr, Lss, Ltb, Ltbp4, Ltbr, Ltn1, Lto1, Ltv1, Luc7l1, Ly86, Lyar, Lysmd2, Lzic, Lzts1, Lzts2, Macrod1, Mad2l1bp, Mafb, Mafk, Maged1, Magi3, Magt1, Man1a1, Man2a1, Man2b1, Manba, Manf, Maob (PMID 21346803)
- Map3k11, Map3k6, Map4k3, Map7, Mapk1, Mapk8ip3, Mapkap1, Mapkapk2, Mapkapk3, Marchf5, Marchf7, Mark2, Mark3, Mars2, Masp1, Masp2, Mat1a, Max, Mb, Mbd1, Mbl1, Mccc1, Mccc2, Mcee, Mcl1, Mcm2, Mcm7, Mcrs1, Mdc1, Mdm2, Me1, Med17, Med19, Med20, Med31, Med6, Metap2, Metrnl, Mettl2a, Mettl3, Mettl6, Mfn2, Mgat1, Mgll, Mgmt, Mgst3, Minpp1, Miox, Mipep, Mir16-2, Mix23, Mkln1, Mkrn2, Mlc1, Mlh3, Mlx, Mmp14, Mmp24, Mnat1, Moap1, Mocs1, Mogs, Mon1a, Mon2, Morc3, Morf4l2, Mpeg1, Mpg, Mphosph10, Mre11, Mrpl11, Mrpl12, Mrpl14, Mrpl17, Mrpl22, Mrpl24, Mrpl38, Mrpl40, Mrpl41, Mrpl42, Mrpl45, Mrpl46, Mrpl47, Mrpl49, Mrpl55, Mrpl58, Mrpl9, Mrps12, Mrps14, Mrps17, Mrps18b, Mrps28, Mrps30, Mrps34, Mrs2, Mrtfa, Ms4a6a, Ms4a6b, Msh2, Msra, Mst1, Msto1, Mt1a, Mta2, Mtarc2, Mterf1, Mterf2, Mterf3, Mterf4, Mtf2, Mtfmt, Mthfs, Mtif2, Mtmr7, Mtmr9, Mtor, Mtpap, Mttp, Mtus1, Fam89b, Mug1, Mug2, Mus81, Mvd, Mvp, Mx2, Mybbp1a, Myc, Myd88, Myl9, Mynn, Myo1c, Myo7a, Mysm1, Naa10, Naa15, Naa20, Naa35, Nae1, Nap1l1, Napg, Naprt, Narf, Nars1, Nat1, Nat8, Nat9, Nbeal2, Nbn, Ncald (PMID 21346803)
- Nck1, Nckap1l, Nucleolin, Ncoa1, Ncoa4, Ncoa5, Ncoa6, Ncor1, Nde1, Ndor1, Ndrg1, Ndst2, Ndufaf4, Ndufs8, Ndufv3, Nedd9, Negr1, Nek6, Nek9, Nelfa, Nelfe, Nenf, Neo1, Neu1, Neu2, Nfatc3, Nfe2l2, Nfia, Nfib, Nfix, Nfkb2, Nfyb, Ngrn, Nhlrc1, Nicn1, Nifk, Ninj2, Nip7, Nipsnap1, Nit1, Nkap, Nkiras2, Nle1, Nln, Nmb, Nmd3, Nme3, Nme6, Nme7, Nmnat1, Nnmt, Nnt, Nob1, Noc4l, Nol10, Nol3, Nop58, Nol8, Nol9, Nhp2, Nolc1, Nop56, Nosip, Nostrin, Npc2, Npdc1, Npepl1, Npepps, Npm1, Nptn, Nqo1, Nqo2, Nr0b2, Nr1h2, Nr1i3, Nr2f6, Nr3c1, Nr3c2, Nras, Nrdc, Nrg1, Nsa2, Nsdhl, Nsfl1c, Nsmce3, Nsun5, Nt5c3a, Nt5c3b, Nt5dc2, Ntrk1, Nubp2, Nubpl, Nucb2, Nudcd2, Nudt14, Nudt19, Nudt5, Nudt6, Nudt7, Nufip1, Nup153, Nup155, Nup188, Nup205, Nup35, Nup50, Nup54, Nup58, Nup62, Nup85, Nup98, Nvl, Nxf1, Nxn, Nxt1, Oasl2, Oat, Ociad1, Odc1, Odf2, Ogfr, Ogg1, Oplah, Or2av9, Or2t47d, Or6al2, Or8w1b, Orc3, Orc4, Os9, Osbpl11, Osbpl1a, Osgepl1, Otc, Otub1, Otud4, Otud6b, Oxsr1, P2ry12, P2ry2, P4ha1, P4ha2, Pa2g4, Pabpc1, Pabpc4, Pabpn1, Pacs1, Pacsin2, Pafah1b1, Paics (PMID 21346803)
- Pak1, Pak4, Pan2, Pank1, Pank4, Panx2, Papss1, Papss2, Paqr3, Paqr7, Paqr9, Pard3, Pard6a, Pard6b, Parl, Parp16, Parp2, Parp3, Pars2, Parva, Pc, Pcca, Pccb, Pcf11, Pcgf1, Pck1, Pcm1, Pcna, Pcsk4, Pcsk5, Pcsk6, Pcsk7, Pcsk9, Pctp, Pcyt1a, Pdcd11, Pdcd2, Pdcd5, Pdcd6, Pdcd6ip, Pde3b, Pdgfa, Pdia3, Pdia4, Pdia5, Pdia6, Pdk1, Pdk2, Pdk4, Pdlim2, Pdlim5, Pdp1, Pdpk1, Pdrg1, Pdzd11, Peg12, Pelo, Pelp1, Pemt, Pepd, Per1, Pex11a, Pex11b, Pex11g, Pex12, Pex2, Pex5, Pex7, Pfkfb1, Pfkm, Pgam5, Pgap2, Pgap6, Pgpep1, Pgrmc2, Phactr1, Phax, Phb1, Phc1, Phc2, Phf12, Phf3, Phlda2, Phlda3, Phldb1, Phlpp1, Phyhd1, Pi4ka, Pi4kb, Pias3, Pias4, Pick1, Pigc, Pigm, Pigq, Pigr, Pigs, Pigt, Pigv, Pigw, Pink1, Pip4k2c, Pip4p2, Pir, Pitpnm1, Pklr, Pkm, Pkn1, Pkp3, Pkp4, Pla2g15, Pla2r1, Plaat3, Plac9, Plcb1, Plce1, Plcl2, Pld1, Plek2, Plekha4, Plekha6, Plg, Plk1, Plk2, Plk3, Plod1, Plp2, Plpbp, Plpp2, Pls1, Plscr3, Plxna2, Pmm1, Pmm2, Pmvk, Pnpla2, Pofut2, Polb, Pold2, Pold3, Pold4, Pole3, Polg2, Polh, Polr1a, Polr1b, Rpa2, Polr1c, Polr1f, Polr1h, Polr2a (PMID 21346803)
- Polr2c, Polr2d, Polr2g, Polr3c, Polr3d, Polr3e, Polr3h, Pom121, Pomc, Pomgnt1, Pon1, Pon2, Pon3, Pop4, Pop5, Pop7, Por, Ppa2, Ppan, Ppat, Ppcs, Ppfia1, Ppfibp2, Ppid, Ppig, Ppil1, Ppil3, Ppil4, Ppl, Ppm1g, Ppm1k, Ppp1r10, Ppp1r11, Ppp1r12a, Ppp1r14b, Ppp1r15a, Ppp1r2, Ppp1r3b, Ppp2ca, Ppp2cb, Ppp2r2a, Ppp2r5b, Ppp3ca, Ppp3cb, Ppp3cc, Ppp3r1, Ppp5c, Pprc1, Ppwd1, Prdm15, Prdm2, Prdm9, Preb, Prkacb, Prkcz, Prkd2, Prkx, Prlr, Prmt1, Prmt2, Prmt3, Prmt5, Prmt6, Prom1, Pros1, Prpf19, Prpf3, Prpf31, Prpf38a, Prpf4, Prpf40a, Prpf4b, Prpsap2, Prrc2a, Prrg2, Prss2, Prss8, Psap, Nr2c1, Psip1, Psma1, Psma2, Psma4, Psmc3ip, Psmc4, Psmd3, Psmd4, Psmd5, Psmd6, Psmd7, Psmd8, Psme3, Psmg2, Ptar1, Ptcd1, Ptdss1, Pter, Ptgfr, Ptgfrn, Ptgr1, Ptk2, Ptma, Ptpmt1, Ptpn1, Ptpn11, Ptpn23, Ptpn9, Ptprd, Ptprj, Ptprn, Pttg1, Pum2, Pus1, Pus3, Pus7, Pvr, Pwp1, Pxmp4, Pxn, Pygl, Pzp2, Qdpr, Qrsl1, Qtrt1, R3hcc1, Rab10, Rab13, Rab22a, Rab24, Rab2b, Rab38, Rab3d, Rab3ip, Rab40b, Rabggta, Rabif, Rac1, Rad17, Rad23a, Rad52, Rae1, Raf1, Rai1, Rala, Ralbp1, Ralgds, Ran, Ranbp6, Rangap1, Rap2b (PMID 21346803)
- Rarb, Rarres1, Rars1, Rasal2, Rasgrp2, Rasl12, Rassf1, Rassf5, Rassf7, Rb1, Rbbp6, Rbl2, Rbm10, Rbm12, Mak16, Rbm19, Rbm22, Rbm24, Rbm27, Rbm28, Rbm3, Rbm34, Rbm7, Rbp1, Rbx1, Rcan1, Rcan2, Rcbtb2, Rcc1l, Rcc2, Rccd1, Rce1, Rcn1, Rcn2, Rcor1, Rdh11, Rdh7, Recql4, Reep4, Reep5, Rela, Ren, Reps1, Rexo1, Rexo2, Rexo4, Rfc3, Rffl, Rgl2, Rgn, Rgs3, Rgs5, Rhbg, Rheb, Rhob, Rhod, Rhog, Rhot2, Ribc1, Rida, Rilp, Riok1, Riok2, Riok3, Riox2, Ripk1, Ripk4, Rlim, Rnase4, Rnaseh1, Rnd1, Rnd2, Rnf103, Rnf111, Rnf113a2, Rnf125, Rnf138, Rnf14, Rnf167, Rnf187, Rnf19a, Rnf2, Rnf20, Rnf25, Rnf31, Rnf34, Rnf38, Rnf39, Rnf4, Rnf40, Rnpep, Rnps1, Rock2, Ropn1, Rpap1, Rpf1, Rpf2, Rpia, Rpl10a, Rpl13, Rpl15, Rpl17, Rpl18, Rpl19, Rpl22, Rpl27, Rpl6, Rpn2, Rpp38, Rpp40, Rps10, Rps13, Rps15, Rps20, Rps4x, Rps5, Rps6kc1, Rps7, Rpusd4, Rraga, Rragb, Rrs1, Rsbn1, Rsbn1l, Rsrc1, RT1-A3, RT1-S3, Rtel1, Runx1, Rup2, Ruvbl1, Ruvbl2, Rxrb, Rxrg, Rxylt1, Rybp, S100a10, S100a13, S100a16, S100g, Sall1, Samd8, Sap30bp, Sar1a, Saraf, Sars2, Sart1, Sart3, Sat2, Sbds (PMID 21346803)
- Sbno1, Sc5d, Scaf4, Scamp3, Scamp4, Scarb1, Scarb2, Scarf1, Sccpdh, Scd, Scd2, Scnm1, Scnn1a, Sdc2, Sdha, Sdsl, Sec16b, Sec23ip, Sec24a, Sec24b, Sec24d, Sec61b, Sec63, Secisbp2, Sectm1a, Sectm1b, Sel1l, Selenbp1, Selenop, Selenow, Sema6c, Senp2, Senp3, Sephs2, Serpina10, Serpina3m, Serpina4, Serpina6, Serpina7, Serpinb6a, Serpinc1, Serpind1, Sertad1, Set, Sez6, Sez6l2, Sf1, Sf3a1, Sf3a2, Sf3a3, Sf3b2, Sf3b3, Sf3b4, Sfpq, Sfxn1, Sfxn4, Sgk1, Sgpl1, Sgpp1, Sh2b1, Sh3bgrl, Sh3bp2, Sh3bp5, Sh3gl1, Sh3glb1, Sh3kbp1, Sh3tc1, Sh3yl1, Sharpin, Shc1, Shkbp1, Siah1, Sil1, Sipa1l1, Sirpa, Sirt1, Sirt3, Sirt4, Sirt6, Six5, Skic8, Ift172, Slc10a1, Slc12a4, Slc12a7, Slc12a9, Slc13a2, Slc13a3, Slc13a5, Slc16a10, Slc16a4, Slc16a6, Slc16a7, Slc17a2, Slc19a1, Slc19a2, Slc20a1, Slc20a2, Slc22a17, Slc22a5, Slc25a15, Slc25a19, Slc25a22, Slc25a26, Slc25a27, Slc25a29, Slc25a30, Slc25a32, Slc26a1, Slc27a4, Slc28a2, Slc2a2, Slc30a6, Slc33a1, Slc35b1, Slc35b2, Slc35b3, Slc35d2, Slc35e4, Slc35f5, Slc37a4, Slc38a2, Slc39a11, Slc39a6, Slc39a8, Slc39a9, Slc3a2, Slc41a2, Slc43a1, Slc43a3, Slc44a1, Slc44a4, Slc45a3, Slc4a4, Slc5a3, Slc5a6, Slc66a1, Slc6a13, Slc6a6, Slc6a8, Slco1a1, Slco1b2, Slco2a1, Slco2b1, Slfn3, Slit3, Slk, Slu7, Slx1b, Smad1 (PMID 21346803)
- Smad4, Smagp, Smarca2, Smarcb1, Smarcd2, Smg7, Smn1, Smndc1, Smpd2, Smpd3, Smu1, Smyd3, Smyd4, Smyd5, Snap23, Snap29, Snd1, Snrpa, Snrpb, Snrpd1, Snrpn, Snx1, Snx11, Snx15, Snx16, Snx19, Snx24, Snx25, Snx27, Snx6, Snx7, Socs4, Socs6, Son, Sp110, Spa17, Spast, Spata7, Spg7, Sphk2, Spice1, Spon2, Spry1, Spsb3, Sptan1, Sptbn1, Sptlc1, Sqle, Srd5a1, Srebf1, Srek1, Srfbp1, Srm, Srp14, Srpk2, Srrm1, Srrm2, Srsf10, SRSF8, Srxn1, Ssbp1, Ssbp3, Ssc4d, Ssh3, Ssr3, St3gal1, St3gal3, St6gal1, St7, Stag1, Stard3nl, Stard4, Stat1, Stat3, Steap3, Stim1, Stip1, Stk10, Stk11ip, Stk3, Stk35, Stk38, Stk4, Stk40, Stmn3, Strada, Strbp, Strn3, Strn4, Stub1, Stx12, Stx18, Stx8, Stxbp3, Stxbp5, Styxl1, Sucla2, Suclg2, Suco, Sufu, Sugp1, Sugp2, Sugt1, Sult1c2, Sult1c2a, Sult2a1, Sult2a2, Sumf1, Sumo1, Sun1, Supt5h, Supv3l1, Surf2, Surf4, Surf6, Svil, Sympk, Syncrip, Synj1, Syt12, Sytl2, Tacc1, Taf1, Taf1c, Taf1d, Taf5, Taf6, Taf9, Taf9b, Tagln2, Taok3, Tarbp2, Tardbp, Tas1r1, Tasp1, Tat, Tax1bp3, Tbc1d7, Tbcb, Tbce, Tbl1x, Tbl3, Tbp, Tbrg1, Tbrg4, Tbx3, Tcea3, Tcerg1, Tcf3, Tchp (PMID 21346803)
- Tcof1, Tcp1, Tcp11l2, Tcta, Tdg, Tdp1, Tead2, Tecr, Tent4b, Terf2, Terf2ip, Tesk1, Tex2, Tfam, Tfb1m, Tfb2m, Tfip11, Tfpt, Tfr2, Tgfbi, Tgif1, Tgm1, Thap1, Thap12, Thap7, Thoc1, Thoc5, Thoc6, Thop1, Thpol1, Thrsp, Thsd1, Thtpa, Thumpd1, Thumpd2, Thyn1, Tial1, Timm10, Timm17a, Timm17b, Timm8a1, Timm8b, Timm9, Tinf2, Tiprl, Tjap1, Tjp2, Tjp3, Tk2, Tlcd4, Tle1, Tle3, Tlk2, Tlr3, Tlr6, Tm7sf2, Tmbim6, Tmed1, Tmem106a, Tmem115, Tmem147, Tmem165, Tmem17, Tmem184c, Tmem237, Cdc50b, Tmem39b, Tmem53, Tmem60, Tmem63c, Tmem69, Tmod1, Tmod3, Tmpo, Tmprss2, Tmprss6, Tmt1a, Tmub1, Tmx1, Tmx4, Tnfaip1, Tnfrsf12a, Tnfrsf1a, Tnip2, Tnk2, Cnot12, Tnnc1, Tns2, Tob2, Tomm20, Tomm40, Tomm70, Top3b, Tor1a, Tor1b, Tox, Tp53, Tpbg, Tpd52l2, Tpi1, Tpm1, Tpm3, Tpm4, Tpr, Tpra1, Tpst1, Tradd, Traf2, Traf3, Ift54, Traf4, Traf7, Trak2, Trappc4, Trex1, Trib1, Trib3, Trim11, Trim14, Trim2, Trim25, Trim27, Trim28, Trim32, Trim33, Trim39, Trim41, Trio, Trip10, Trip12, Trit1, Trmt1, Trmt10a, Trmt10b, Trmt10c, Trmt2a, Trmt5, Trmu, Trnau1ap, Trnt1, Tp53bp2, Tp53inp1, Trpm2, Tsen2, Tspo, Tspyl1, Tspyl4, Tst, Tsx, Ttc14 (PMID 21346803)
- Ttc9c, Ttf2, Ttll12, Tuba1c, Tuba4a, Tubb2b, Tubb5, Tubb6, Tube1, Tubg1, Twf1, Twnk, Txn1, Txndc9, Txnip, Txnl4b, Txnrd1, Tymp, Tyms, U2af1l4, Uap1l1, Uba3, Uba7, Ubac1, Ubac2, Ubap1, Ubap2, Ube2a, Ube2d2, Ube2d3, Ube2e2, Ube2f, Ube2g2, Ube2i, Ube2k, Ube2l6, Ube2m, Ube2n, Ube2s, Ube2z, Ube4b, Ubiad1, Ubl7, Ublcp1, Ubqln1, Ubqln2, Ubqln4, Ubtf, Ubxn4, Uck1, Ugcg, Ugdh, Ugt2b34, Umps, Unc45a, Upb1, Upf3b, Upp1, Uso1, Usp1, Usp10, Usp14, Usp18, Usp19, Usp20, Usp3, Usp33, Usp36, Usp39, Usp42, Usp47, Usp5, Usp7, Utp3, Utp4, Vapa, Vars2, Vav2, Vegfb, Vegfc, Vill, Vkorc1, Vnn1, Vps13d, Vps26c, Vps33b, Vps36, Vps37b, Vps52, Vps72, Vrk3, Vti1a, Vtn, Vwce, Wars1, Wasf2, Wbp4, Wdr12, Dcaf4, Wdr24, Wdr3, Wdr33, Wdr36, Wdr45, Wdr46, Wdr5, Wdr5b, Wdr6, Wdr75, Wdr77, Wrap53, Wdtc1, Wee1, Wfdc3, Whr1, Wipi2, Wnt4, Wrnip1, Wsb1, Wsb2, Wwp2, Xab2, Xdh, Xiap, Xpnpep1, Xpnpep2, Xpo1, Xpo4, Xpot, Xrn2, Yars1, Yars2, Yipf3, Yrdc, Ythdc1, Ythdf1, Ythdf2, Ythdf3, Ywhab, Ywhag, Ywhah, Ywhaz, Yy1, Zbtb17, Zbtb21, Zbtb22, Zbtb48, Zbtb7a, Zc3h14, Zc3h18 (PMID 21346803)
- Zc3h8, Zc3hc1, Zcchc4, Zcchc7, Zcchc8, Zcchc9, Zcrb1, Zdhhc12, Zdhhc13, Zdhhc23, Zdhhc7, Zfand2b, Zfp105, Zfp110, Zfp111, Zbtb35, Zfp148, Zfp219, Zfp24, Zfp276, Zfp280c, Zfp281, Zfp330, Zfp335, Zfp347, Zfp384, Zfp444, Zfp446, Zfp455, Zfp513, Zfp54, Zfp574, Zfp598, Zfp622, Zfp637, Zfp638, Zfp64, Zfp653, Zfp655, Zfp668, Zfp672, Zfp68, Zfp688, Zfp692, Zfp91, Zfr, Zfyve21, Zfyve27, Zgpat, Zhx2, Zkscan3, Zmat3, Zmym1, Zmynd19, Zfp511, Zfp593, Zng1a, Znhit1, Znhit2, Znrf1, Zranb2, Zscan21, Zswim3, Zw10, Zwint (PMID 21346803)

Interactions in context:
- OR11I1 protein results in increased susceptibility to 2,4-dinitrotoluene (PMID 17486045, 19686128)
